Reproductive
Organism: Homo sapiens
Source: PanglaoDB, organ

Members (364):
1. A2APA5, AARD, ABCA1, ABCG8, ABHD2, ACR, ACSBG1, ACTRT2, ACYP1, ADAM21, ADAM30, ADAM32, ADAM33, ADAMTS1, AIF1L, AKAP4, AKT1, ALDH1A1, ALDH1A3, AMH, AMHR2, ANKRD7, APOA1, AQP11, AR, AREG, ASS1, ATL3, AVPI1, BCAR3, BCAT1, BCL2L14, BHMT, BOK, BRCA1, C7, CABS1, CALB2, CAMK4, CAPN1, CATSPERZ, CBY2, CCDC30, CCDC54, CCDC91, CD46, CD55, CDRT4, CETN1, CFD
2. CHEK1, CHKA, CILP, CIMIP4, CITED4, CLDN11, CLU, COL15A1, COX6B2, COX7B2, COX8C, CREB3L4, CREB5, CREM, CRISP2, CST7, CST8, CST9, CTSA, CTSW, CXCL10, CXCL12, CYP11A1, CYP17A1, CYP19A1, CYP1B1, CYP26B1, DAZL, DDX4, DEFB119, DES, DHCR7, DHH, DIAPH2, DKKL1, DLK1, DMC1, DMRT1, DMRTB1, DNAAF1, DNAH6, DNAJB3, DYNLT1, EDNRA, EGFR, EGR4, EPDR1, EPHX1, EPHX2, EPS8
3. ESRRG, FABP9, FAM229A, FAS, FASLG, FHL1, FHL5, FKBP5, FKBP6, FOXL2, FSHR, GALNTL5, GAMT, GAPDH, GAPDHS, GARIN5A, GAS6, GATA1, GATA4, GATA6, GBA2, GCNA, GDNF, GGNBP1, GJA1, GKAP1, GPR55, GPRC6A, GSG1, GSTM3, GSTT4, GTSF1, H1-7, H1-9P, H2AB1, HASPIN, HES5, HJURP, HMGB4, HOOK1, HSD11B2, HSD17B1, HSD17B3, HSD3B1, HSPA2, HSPB9, HSPBAP1, HTRA1, HVCN1, IGF1
4. IGF2, IGFBP1, IGFBP3, IGFBP5, IL32, INHA, INHBA, INHBB, INSL3, INTS6, IQCF1, IQCF3, IRGC, JAKMIP1, KCNMB1, KIF2B, KISS1, KITLG, KLRC1, LAMB2, LAMC3, LCN2, LDHC, LELP1, LEP, LHCGR, LOX, LRRC18, LRRC46, LRRC57, MAEL, MAFB, MAGEA4, MARCHF11, MCAM, MDN1, ME1, MEIG1, MKI67, MLANA, MLF1, MLH3, MORN5, MOV10L1, MRO, MRPL14, MS4A5, MSI1, MYH11, MYL9
5. MYLIP, MYO1D, NF2, NOS1, NOTCH2, NOTCH3, NR1H2, NR5A2, NR6A1, NUPR2, NXF3, O09035, O35660, OCLN, ODF1, ODF2, OSBP2, OSR2, OTUB2, P00015, P05214, P06281, P19473, P20826, P51670, P70675, PADI2, PARN, PDCL2, PDE8A, PFKFB3, PGAM1, PGAM2, PGK2, PHF13, PHF7, PIWIL2, PLAAT5, PLAUR, PLIN5, PMPCB, POU5F1, PPP3R2, PRKAA2, PRL, PRLR, PRM1, PRM2, PRM3, PRND
6. PTCH1, PTGDS, Q80SW5, Q8K4K1, Q91WP6, Q99MV2, Q9DAC0, Q9DAN8, Q9DAR1, Q9JJL0, RARRES2, RASD1, RBAKDN, RLN1, RLN2, RLN3, RNASE1, RNF151, ROPN1, ROPN1L, RORA, RSBN1L, RSPH1, RXRB, SAT2, SCP2D1, SCX, SDC1, SEMA5B, SERPINB9, SERPING1, SFRP4, SHBG, SLC16A2, SLC16A3, SLC25A31, SLC31A1, SLC9A8, SLFNL1, SMC1B, SMCP, SMIM24, SMOC2, SOHLH1, SORD, SOX9, SPA17, SPAG6, SPATA12, SPATA18
7. SPATA19, SPATA20, SPATA24, SPATA3, SPATA33, SPATA4, SPATA46, SPINK2, SPZ1, STAR, STIM1, STRA8, SULT1E1, SYCP1, SYCP2, SYCP3, TAC1, TAF7L, TCP11, TEKT1, TESMIN, TEX101, TEX15, TEX35, TF, TFAP2C, THBS2, TMCO2, TMCO5A, TMEM184A, TMEM247, TMEM53, TMEM86A, TMEM98, TNNI3, TNP1, TNP2, TP73, TPM1, TPM2, TPM4, TPPP2, TRDC, TSACC, TSKS, TSSK1B, TSSK2, TSSK3, TSSK6, TULP2
8. TXNDC8, VIT, WDR5, WFDC2, WNT1, WNT2B, WNT6, WT1, XCL1, XCL2, ZAR1, ZMYND19, ZNRF4, ZPBP2